Nmnat3 (MGI:MGI:1921330)
GO-CAM causal activity model. Organism: Mus musculus.

Annotated activities:
- Nmnat3 acts causally upstream of or within NAD+ biosynthetic process [direct assay: PMID 16914673]
- Nmnat3 acts causally upstream of or within response to wounding [direct assay: PMID 16914673]
- Nmnat3 has nicotinamide-nucleotide adenylyltransferase activity [direct assay: PMID 16914673]
Other statements:
- Nmnat3 (located in mitochondrion) [direct assay: PMID 16914673]